Reaction: NADH + (2E)-geranial + H(+) = (R)-linalool + NAD(+)
Mass and charge balanced.
Compounds:
- NADH (MNXM10; chebi:57945), C21H27N7O14P2, charge -2, SMILES NC(=O)C1=CN([C@@H]2O[C@H](COP(=O)([O-])OP(=O)([O-])OC[C@H]3O[C@@H](N4C=NC5=C4N=CN=C5N)[C@H](O)[C@@H]3O)[C@@H](O)[C@H]2O)C=CC1
- (2E)-geranial (MNXM1368412; chebi:16980), C10H16O, charge 0, SMILES CC(C)=CCC/C(C)=C/C=O
- H(+) (MNXM1; mnx:PROTON), H, charge 1, SMILES [H+]
- (R)-linalool (MNXM1106989; chebi:28), C10H18O, charge 0, SMILES C=C[C@](C)(O)CCC=C(C)C
- NAD(+) (MNXM8; chebi:57540), C21H26N7O14P2, charge -1, SMILES NC(=O)C1=CC=C[N+]([C@@H]2O[C@H](COP(=O)([O-])OP(=O)([O-])OC[C@H]3O[C@@H](N4C=NC5=C4N=CN=C5N)[C@H](O)[C@@H]3O)[C@@H](O)[C@H]2O)=C1

The same reaction in each source database:
- ModelSEED: NAD + (-)-Linalool = NADH + H+ + Geranial

Names: alcohol dehydrogenase [NAD(P)+]; ALCOHOL-DEHYDROGENASE-NADP+-RXN.c.metaexp.CPD-8996_GERANIAL_NAD_NADH; alcohol dehydrogenase [NAD(P)]; alcohol:NAD(P)+ oxidoreductase; aldehyde reductase (NADPH/NADH); retinal reductase; alcohol dehydrogenase [NAD(P)(+)]
EC numbers: 1.1.1.71 (alcohol dehydrogenase [NAD(P)(+)])
Source identifiers: ModelSEED rxn36309
MetaNetX MNXR181635
